tetrakis(N-methyl-4-pyridiniumyl)porphine manganese(III) complex
Ovis aries, Comparative Toxicogenomics Database, MeSH C050950

Interactions in context:
- tetrakis(N-methyl-4-pyridiniumyl)porphine manganese(III) complex inhibits the reaction [spermine nitric oxide complex results in decreased activity of PRKG1 protein alternative form] (PMID 21351102)
- tetrakis(N-methyl-4-pyridiniumyl)porphine manganese(III) complex inhibits the reaction [spermine nitric oxide complex results in increased metabolism of PRKG1 protein alternative form] (PMID 21351102)
